Inhibition of Viral RNA-Dependent RNA Polymerases by Nucleoside Inhibitors: An Illustration of the Unity and Diversity of Mechanisms
Inhibition of Viral RNA-Dependent RNA Polymerases by Nucleoside Inhibitors: An Illustration of the Unity and Diversity of Mechanisms. Sailen Barik. Int J Mol Sci. 2022 Oct;23(20):12649. PMC9604226, F4

Metabolic activation of sofosbuvir (GS-331077) through the intermediate nucleoside form. The steps are shown only briefly, as they are very similar to those for remdesivir, shown earlier (). The final triphosphate form mimics UTP and is recognized by RdRP to be incorporated in the product RNA in place of U, which results in transcription termination [,]. The corresponding CTP analog (triphosphate from PSI-6130), discussed below (), is also generated essentially by the same pathway [].
